COL4A1: pathway-derived functional interactions
Reactome functional interaction network. Organism: Homo sapiens.

- COL4A1 acts on [activation] F12.
- COL4A1 acts on [catalysis, same complex] FYN.
- COL4A1 is acted on by [catalysis, same complex, shared input] PTK2, PTK2B.
- COL4A1 is acted on by [catalysis] CRTAP, P3H1, PPIB.
- COL4A1 is functionally linked, without direction, to [same complex, shared input] ACTB, ACTBL2, ACTG1, ACTN1, ACTN2, ACTN4, CAV1, CD47, COL4A2, COL4A3, COL4A4, COL4A5, COL4A6, DMBT1, FLNA, FLNB, IBSP, ITGA1, ITGA10, ITGA11, ITGA2, ITGA2B, ITGA3, ITGA4, ITGA5, ITGA6, ITGA7, ITGA8, ITGA9, ITGAD, ITGAE, ITGAL, ITGAM, ITGAV, ITGAX, ITGB1, ITGB2, ITGB3, ITGB4, ITGB5, ITGB6, ITGB7, ITGB8, ITGBL1, MSR1, NCAM1, PDGFA, PDGFB, PDNP1, SERPINH1, VCL.
- COL4A1 is functionally linked, without direction, to [same complex] FN1, LAMA1, LAMA2, LAMA3, LAMA4, LAMA5, LAMB1, LAMB2, LAMB3, LAMB4, LAMC1, LAMC2, LAMC3, NTN4.
- COL4A1 is functionally linked, without direction, to [shared input] LIMS1, PARVA, PARVB.